Schematic diagram of proposed Ca2+signaling in ECs exposed to shear stress
Endothelial mitochondria regulate the intracellular Ca2+ response to fluid shear stress. Christopher G. Scheitlin, et al. Am J Physiol Cell Physiol. 2016 Mar 15;310(6):C479-C490. PMC4796279, F8

Schematic diagram of proposed Ca2+signaling in ECs exposed to shear stress. Shear stress, mainly via ATP binding to P2Y2R, is thought to activate the G protein/PLC/IP3pathway. IP3 activates the IP3R and causes Ca2+ release from the ER, which at high concentrations may deactivate the IP3R in the subcellular region between ER and mitochondria. Both [Ca2+]mt uptake via the MCU and [Ca2+]mt release via the mNCX may differentially regulate the activation of IP3R locally and, thus, play a role in shaping the first [Ca2+]i transient and, in particular, the subsequent oscillations. [Ca2+]mt release is thought to also help refill the ER store via the sarco-endoplasmic reticulum Ca2+-ATPase (SERCA).

Possible Homo sapiens genes, matched automatically to the figure's text: ATP2A2, MCU, ATP2A1, ATP2A3
